Toxicity and adaptive response pathways, as derived from linking transcriptome and proteome responses to physiological effects
Linking toxicity and adaptive responses across the transcriptome, proteome, and phenotype of Chlamydomonas reinhardtii exposed to silver. Smitha Pillai, et al. Proc Natl Acad Sci U S A. 2014 Mar 4;111(9):3490-3495. PMC3948315, Fig. 4

The toxicity and adaptive response pathways, as derived from linking transcriptome and proteome responses to physiological effects. (A) Schematic representation of biological pathways in C. reinhardtii affected by Ag+. (B) Schematic representation of the toxicity pathway. (C) Schematic representation of the adaptive-response pathway.

Candidate Homo sapiens genes, from OCR of the figure and alias matching: DES, MAPK14, CDK7, MAPK12, MAPK10, POLE, MAPK13, MAPK9, MAPK8, MAPK11, MAPK1, MAPK3
